YLH47 (SGD:S000006329)
Organism: Saccharomyces cerevisiae S288C
Type: Gene Ontology causal activity model

Annotated activities:
- YLH47 acts in protein insertion into mitochondrial inner membrane from matrix [PMID 16476776]
- YLH47 acts in proton transmembrane transport [PMID 20197279]
- YLH47 acts in potassium ion transport [PMID 20197279]
- YLH47 has no recorded molecular function [GO_REF:0000015]
Other statements:
- YLH47 (located in mitochondrial inner membrane) [PMID 16476776]
- YLH47 (located in mitochondrion) [PMID 14562095]